Social behavior enabled by mao Drer
GO-CAM causal activity model. Organism: Danio rerio.

Activities:
1. activity of maoa [PMID 34881779]
   is causally upstream of or within swimming behavior [PMID 34881779]

2. activity of maoa [PMID 34881779]
   is causally upstream of or within startle response [PMID 34881779]

3. activity of maoa [PMID 34881779]
   is causally upstream of or within social behavior [PMID 34881779]
Other statements:
- maoa
- molecular_function
- startle response
- swimming behavior

Gene products: maoa